Organism: Rattus norvegicus
Source: CORUM 5.0

Subunits:
1. Cask
2. Gria2
3. Grip1
4. Prkce
5. Rgs4

Complex: Cask-Grip1-Prkce-Rgs4-Gria2 complex